Pathway: dTMP biosynthesis via salvage pathway
Organism: Erwinia tasmaniensis (strain DSM 17950 / CFBP 7177 / CIP 109463 / NCPPB 4357 / Et1/99)

Class: Pyrimidine metabolism

Sub-pathway: dTMP from thymine
Step 1 of 2: Thymidine phosphorylase, gene deoA (ETA_06670), UniProt B2VH51, EC 2.4.2.4
  thymidine + phosphate = 2-deoxy-alpha-D-ribose 1-phosphate + thymine [RHEA:16037]
  Function: The enzymes which catalyze the reversible phosphorolysis of pyrimidine nucleosides are involved in the degradation of these compounds and in their utilization as carbon and energy sources, or in the rescue of pyrimidine bases for nucleotide synthesis.
  Evidence for the pathway: by sequence model
